Relations of Homo sapiens GNMT in PhosphoSitePlus, through Pathway Commons

GNMT has its phosphorylation controlled by MAPK8 [PMID 30987732]; PRKCA [PMID 30987732].